Caption: Diagram of oxidative phosphorylation pathway and the tricarboxylic acid cycle combined. These pathways were identified as two of the significant pathways by IPA. Proteins which are outlined in purple are present in our dataset of animals undergoing compensatory growth compared to feed restricted animals (R2 v R1). The inner green colour indicates these proteins are down-regulated in animals undergoing compensatory growth compared to feed restricted animals.
Paper: Label-free quantitative proteomic analysis of M. longissimus dorsi from cattle during dietary restriction and subsequent compensatory growth. Yvonne Mullins, et al. Sci Rep. 2020;10:2613. PMC7018817, F4
Pathway figure: Diagram of oxidative phosphorylation pathway and the tricarboxylic acid cycle combined
